Drug group: Mefloquine
KEGG drug group DG01020

Class:
- Metabolizing enzyme substrate
- DG01633  CYP3A/CYP3A4 substrate

Members:
- D04895  Mefloquine (USAN/INN)
- D00831  Mefloquine hydrochloride (JP19/USP)  <JP/US>

Comment:
- ATC code: P01BC02
